MYCN and Metabolic Reprogramming in Neuroblastoma
MYCN and Metabolic Reprogramming in Neuroblastoma. Mohit Bansal, et al. Cancers (Basel). 2022 Sep;14(17):4113. PMC9455056, F1

Major metabolic pathways for supporting macromolecule biosynthesis in cancer cells. Increased central carbon metabolism provides building blocks for the production of proteins, nucleotides, and lipids to sustain the proliferation of cancer cells. 3-PG, 3-phosphoglycerate; 5,10-MTHF, 5,10-methylene-tetrahydrofolate; 10-formyl-THF, 10-formyl-tetrahydrofolate; α-KG, α-ketoglutarate; Glucose-6-P, glucose-6-phosphate; G6PD, glucose-6-phosphate dehydrogenase; HK2, hexokinase 2; LDH, lactate dehydrogenase; OAA, oxaloacetate; PHGDH, phosphoglycerate dehydrogenase; PPP, pentose phosphate pathway; THF, tetrahydrofolate. MYCN targets are highlighted in red.

Possible Homo sapiens genes, matched automatically to the figure's text: HK2, PHGDH, G6PD
Possible Mus musculus genes, matched automatically to the figure's text: Hk2, Phgdh, thf
